Kinetic measurements of one enzymatic reaction
Homo sapiens: S-methyl-5'-thioadenosine phosphorylase (EC 2.4.2.28), MTAP (Q13126). Source: Purification and characterization of 5'-deoxy-5'-methylthioadenosine (MTA) phosphorylase from human liver (PMID 1903946).
  - forward direction; tissue liver; pH 7, 37 °C; concentration(unknown compound) 4.444e-08 to 1.778e-07 M s^-1, Km(6-Methylaminopurine) 8e-05 ± 4e-06 M, concentration(5-Methylthio-D-ribose 1-phosphate) 0.0004 M

Reaction: 5-Methylthio-D-ribose 1-phosphate + 6-Methylaminopurine <-> Phosphate + 5'-Deoxy-5'-(methylthio)-6-methylaminopurine-ribonucleoside (SABIO-RK)
MetaNetX Reaction: MNXR131657